sodium arsenite (part 40 of 66)
Homo sapiens, Comparative Toxicogenomics Database, MeSH C017947

- [sodium arsenite results in increased abundance of Arsenic] which results in increased expression of RNF20 mRNA (PMID 39836092)
- [[sodium arsenite results in increased abundance of Arsenic] co-treated with [manganese chloride results in increased abundance of Manganese]] results in decreased expression of RNF207 mRNA (PMID 39836092)
- [sodium arsenite results in increased abundance of Arsenic] which results in decreased expression of RNF207 mRNA (PMID 39836092)
- [[sodium arsenite results in increased abundance of Arsenic] co-treated with [manganese chloride results in increased abundance of Manganese]] results in decreased expression of RNF214 mRNA (PMID 39836092)
- [sodium arsenite results in increased abundance of Arsenic] which results in decreased expression of RNF214 mRNA (PMID 39836092)
- [[sodium arsenite results in increased abundance of Arsenic] co-treated with [manganese chloride results in increased abundance of Manganese]] results in increased expression of RNF6 mRNA (PMID 39836092)
- [sodium arsenite results in increased abundance of Arsenic] which results in increased expression of RNF6 mRNA (PMID 39836092)
- [sodium arsenite results in increased abundance of Arsenic] which results in increased expression of RNGTT mRNA (PMID 39836092)
- [sodium arsenite co-treated with lead acetate] results in decreased expression of RNH1 protein (PMID 38072110)
- [sodium arsenite co-treated with Tretinoin] results in decreased expression of RNH1 protein (PMID 39571964)
- [sodium arsenite results in increased abundance of Arsenic] which results in increased expression of RNH1 mRNA (PMID 39836092)
- [sodium arsenite results in increased abundance of Arsenic] which results in decreased expression of RNPEPL1 mRNA (PMID 39836092)
- [[sodium arsenite results in increased abundance of Arsenic] co-treated with [manganese chloride results in increased abundance of Manganese]] results in decreased expression of ROBO1 mRNA (PMID 39836092)
- [sodium arsenite results in increased abundance of Arsenic] which results in decreased expression of ROBO1 mRNA (PMID 39836092)
- [sodium arsenite results in increased abundance of Arsenic] which results in increased expression of ROMO1 mRNA (PMID 39836092)
- [sodium arsenite results in increased abundance of Arsenic] which results in increased expression of ROR1 mRNA (PMID 39836092)
- [sodium arsenite results in increased abundance of Arsenic] which results in decreased expression of RPA1 mRNA (PMID 39836092)
- [sodium arsenite results in increased abundance of Arsenic] which results in increased expression of RPE mRNA (PMID 39836092)
- [sodium arsenite results in increased abundance of Arsenic] which results in increased expression of RPEL1 mRNA (PMID 39836092)
- [[sodium arsenite results in increased abundance of Arsenic] co-treated with [manganese chloride results in increased abundance of Manganese]] results in increased expression of RPF2 mRNA (PMID 39836092)
- [sodium arsenite results in increased abundance of Arsenic] which results in increased expression of RPF2 mRNA (PMID 39836092)
- sodium arsenite results in decreased expression of and results in increased activity of RPL10A protein (PMID 30528433)
- sodium arsenite results in decreased expression of and results in increased activity of RPL15 protein (PMID 30528433)
- sodium arsenite results in decreased expression of and results in increased activity of RPL17 protein (PMID 30528433)
- [sodium arsenite results in increased abundance of Arsenic] which results in increased expression of RPL17-C18ORF32 mRNA (PMID 39836092)
- AKT activator SC79 promotes the reaction [sodium arsenite results in increased expression of RPL18 mRNA] (PMID 37061066)
- AKT activator SC79 promotes the reaction [sodium arsenite results in increased expression of RPL18 protein] (PMID 37061066)
- capivasertib inhibits the reaction [sodium arsenite results in increased expression of RPL18 mRNA] (PMID 37061066)
- capivasertib inhibits the reaction [sodium arsenite results in increased expression of RPL18 protein] (PMID 37061066)
- [sodium arsenite co-treated with Tretinoin] results in decreased expression of RPL18 protein (PMID 39571964)
- sodium arsenite results in decreased expression of and results in increased activity of RPL18 protein (PMID 30528433)
- sodium arsenite results in increased expression of and results in increased methylation of RPL18 mRNA (PMID 37061066)
- [[sodium arsenite results in increased abundance of Arsenic] co-treated with [manganese chloride results in increased abundance of Manganese]] results in increased expression of RPL18A mRNA (PMID 39836092)
- [sodium arsenite results in increased abundance of Arsenic] which results in increased expression of RPL18A mRNA (PMID 39836092)
- [sodium arsenite co-treated with Tretinoin] results in increased expression of RPL19 protein (PMID 39571964)
- sodium arsenite results in decreased expression of and results in increased activity of RPL19 protein (PMID 30528433)
- sodium arsenite results in decreased expression of and results in increased activity of RPL21 protein (PMID 30528433)
- [sodium arsenite results in increased abundance of Arsenic] which results in increased expression of RPL21 mRNA (PMID 39836092)
- [sodium arsenite co-treated with Tretinoin] results in increased expression of RPL23 protein (PMID 39571964)
- sodium arsenite results in decreased expression of and results in increased activity of RPL23 protein (PMID 30528433)
- sodium arsenite results in decreased expression of and results in increased activity of RPL23A protein (PMID 30528433)
- sodium arsenite inhibits the reaction [RPL24 protein binds to Ribonucleotides] (PMID 30528433)
- [sodium arsenite results in increased abundance of Arsenic] which results in increased expression of RPL24 mRNA (PMID 39836092)
- sodium arsenite results in decreased expression of and results in increased activity of RPL26 protein (PMID 30528433)
- [[sodium arsenite results in increased abundance of Arsenic] co-treated with [manganese chloride results in increased abundance of Manganese]] results in increased expression of RPL27 mRNA (PMID 39836092)
- [sodium arsenite results in increased abundance of Arsenic] which results in increased expression of RPL27 mRNA (PMID 39836092)
- sodium arsenite results in decreased expression of and results in increased activity of RPL27A protein (PMID 30528433)
- sodium arsenite results in decreased expression of and results in increased activity of RPL28 protein (PMID 30528433)
- [sodium arsenite co-treated with Tretinoin] results in decreased expression of RPL3 protein (PMID 39571964)
- [sodium arsenite results in increased abundance of Arsenic] which results in increased expression of RPL34 mRNA (PMID 39836092)
- [sodium arsenite results in increased abundance of Arsenic] which results in increased expression of RPL35 mRNA (PMID 39836092)
- sodium arsenite results in decreased expression of and results in increased activity of RPL35A protein (PMID 30528433)
- sodium arsenite results in decreased expression of and results in increased activity of RPL38 protein (PMID 30528433)
- [sodium arsenite results in increased abundance of Arsenic] which results in increased expression of RPL38 mRNA (PMID 39836092)
- [sodium arsenite results in increased abundance of Arsenic] which results in increased expression of RPL41P2 mRNA (PMID 39836092)
- sodium arsenite inhibits the reaction [RPL5 protein binds to Ribonucleotides] (PMID 30528433)
- [[sodium arsenite results in increased abundance of Arsenic] co-treated with [manganese chloride results in increased abundance of Manganese]] results in decreased expression of RPL5 mRNA (PMID 39836092)
- [sodium arsenite results in increased abundance of Arsenic] which results in decreased expression of RPL5 mRNA (PMID 39836092)
- [[sodium arsenite results in increased abundance of Arsenic] co-treated with [manganese chloride results in increased abundance of Manganese]] results in increased expression of RPL7 mRNA (PMID 39836092)
- [sodium arsenite results in increased abundance of Arsenic] which results in increased expression of RPL7 mRNA (PMID 39836092)
- sodium arsenite results in decreased expression of and results in increased activity of RPL7A protein (PMID 30528433)
- [[sodium arsenite results in increased abundance of Arsenic] co-treated with [manganese chloride results in increased abundance of Manganese]] results in increased expression of RPL7A mRNA (PMID 39836092)
- [sodium arsenite results in increased abundance of Arsenic] which results in increased expression of RPL7A mRNA (PMID 39836092)
- [sodium arsenite results in increased abundance of Arsenic] which results in increased expression of RPL9 mRNA (PMID 39836092)
- sodium arsenite inhibits the reaction [RPLP2 protein binds to Ribonucleotides] (PMID 30528433)
- [sodium arsenite co-treated with Tretinoin] results in increased expression of RPN2 protein (PMID 39571964)
- [sodium arsenite results in increased abundance of Arsenic] which results in increased expression of RPP14 mRNA (PMID 39836092)
- [[sodium arsenite results in increased abundance of Arsenic] co-treated with [manganese chloride results in increased abundance of Manganese]] results in increased expression of RPP21 mRNA (PMID 39836092)
- [sodium arsenite results in increased abundance of Arsenic] which results in increased expression of RPP21 mRNA (PMID 39836092)
- [[sodium arsenite results in increased abundance of Arsenic] co-treated with [manganese chloride results in increased abundance of Manganese]] results in increased expression of RPP40 mRNA (PMID 39836092)
- [sodium arsenite co-treated with Tretinoin] results in increased expression of RPRD2 protein (PMID 39571964)
- [[sodium arsenite results in increased abundance of Arsenic] co-treated with [manganese chloride results in increased abundance of Manganese]] results in decreased expression of RPRD2 mRNA (PMID 39836092)
- sodium arsenite inhibits the reaction [RPS11 protein binds to Ribonucleotides] (PMID 30528433)
- sodium arsenite inhibits the reaction [RPS12 protein binds to Ribonucleotides] (PMID 30528433)
- sodium arsenite results in decreased expression of and results in increased activity of RPS13 protein (PMID 30528433)
- sodium arsenite inhibits the reaction [RPS14 protein binds to Ribonucleotides] (PMID 30528433)
- sodium arsenite results in decreased expression of and results in decreased activity of RPS14 protein (PMID 30528433)
- sodium arsenite results in decreased expression of and results in increased activity of RPS15 protein (PMID 30528433)
- [sodium arsenite results in increased abundance of Arsenic] which results in increased expression of RPS15 mRNA (PMID 39836092)
- sodium arsenite results in decreased expression of and results in increased activity of RPS15A protein (PMID 30528433)
- [sodium arsenite results in increased abundance of Arsenic] which results in increased expression of RPS15A mRNA (PMID 39836092)
- sodium arsenite results in decreased expression of and results in increased activity of RPS16 protein (PMID 30528433)
- [sodium arsenite results in increased abundance of Arsenic] which results in increased expression of RPS16 mRNA (PMID 39836092)
- sodium arsenite results in decreased expression of and results in increased activity of RPS17 protein (PMID 30528433)
- [sodium arsenite results in increased abundance of Arsenic] which results in increased expression of RPS17 mRNA (PMID 39836092)
- sodium arsenite results in decreased expression of and results in increased activity of RPS18 protein (PMID 30528433)
- sodium arsenite results in decreased expression of and results in increased activity of RPS19 protein (PMID 30528433)
- sodium arsenite inhibits the reaction [RPS2 protein binds to Ribonucleotides] (PMID 30528433)
- sodium arsenite results in decreased expression of and results in increased activity of RPS20 protein (PMID 30528433)
- capivasertib inhibits the reaction [sodium arsenite results in increased expression of RPS21 mRNA] (PMID 37061066)
- capivasertib inhibits the reaction [sodium arsenite results in increased expression of RPS21 protein] (PMID 37061066)
- [sodium arsenite results in increased abundance of Arsenic] which results in increased expression of RPS21 mRNA (PMID 39836092)
- sodium arsenite results in increased expression of and results in increased methylation of RPS21 mRNA (PMID 37061066)
- sodium arsenite results in decreased expression of and results in increased activity of RPS23 protein (PMID 30528433)
- sodium arsenite inhibits the reaction [RPS24 protein binds to Ribonucleotides] (PMID 30528433)
- sodium arsenite results in decreased expression of and results in increased activity of RPS25 protein (PMID 30528433)
- [sodium arsenite results in increased abundance of Arsenic] which results in decreased expression of RPS25 mRNA (PMID 39836092)
- sodium arsenite inhibits the reaction [RPS26 protein binds to Ribonucleotides] (PMID 30528433)
- [[sodium arsenite results in increased abundance of Arsenic] co-treated with [manganese chloride results in increased abundance of Manganese]] results in increased expression of RPS26 mRNA (PMID 39836092)
- [sodium arsenite results in increased abundance of Arsenic] which results in increased expression of RPS26 mRNA (PMID 39836092)
- [[sodium arsenite results in increased abundance of Arsenic] co-treated with [manganese chloride results in increased abundance of Manganese]] results in increased expression of RPS27A mRNA (PMID 39836092)
- [sodium arsenite results in increased abundance of Arsenic] which results in increased expression of RPS27A mRNA (PMID 39836092)
- sodium arsenite inhibits the reaction [RPS28 protein binds to Ribonucleotides] (PMID 30528433)
- sodium arsenite results in decreased expression of and results in decreased activity of RPS28 protein (PMID 30528433)
- [sodium arsenite results in increased abundance of Arsenic] which results in increased expression of RPS28 mRNA (PMID 39836092)
- sodium arsenite inhibits the reaction [RPS3 protein binds to Ribonucleotides] (PMID 30528433)
- sodium arsenite results in decreased expression of and results in decreased activity of RPS3 protein (PMID 30528433)
- sodium arsenite results in decreased expression of and results in increased activity of RPS3A protein (PMID 30528433)
- YTHDF1 protein affects the reaction [sodium arsenite results in increased expression of RPS3A mRNA] (PMID 37061066)
- YTHDF1 protein affects the reaction [sodium arsenite results in increased expression of RPS3A protein] (PMID 37061066)
- YTHDF1 protein affects the reaction [YTHDF2 protein affects the reaction [sodium arsenite results in increased expression of RPS3A mRNA]] (PMID 37061066)
- YTHDF1 protein affects the reaction [YTHDF2 protein affects the reaction [sodium arsenite results in increased expression of RPS3A protein]] (PMID 37061066)
- YTHDF2 protein affects the reaction [sodium arsenite results in increased expression of RPS3A mRNA] (PMID 37061066)
- YTHDF2 protein affects the reaction [sodium arsenite results in increased expression of RPS3A protein] (PMID 37061066)
- YTHDF2 protein affects the reaction [YTHDF1 protein affects the reaction [sodium arsenite results in increased expression of RPS3A mRNA]] (PMID 37061066)
- YTHDF2 protein affects the reaction [YTHDF1 protein affects the reaction [sodium arsenite results in increased expression of RPS3A protein]] (PMID 37061066)
- [sodium arsenite results in increased abundance of Arsenic] which results in increased expression of RPS4X mRNA (PMID 39836092)
- sodium arsenite results in decreased expression of and results in increased activity of RPS5 protein (PMID 30528433)
- sodium arsenite results in decreased expression of and results in increased activity of RPS6 protein (PMID 30528433)
- [[sodium arsenite results in increased abundance of Arsenic] co-treated with [manganese chloride results in increased abundance of Manganese]] results in decreased expression of RPS6KA1 mRNA (PMID 39836092)
- [sodium arsenite results in increased abundance of Arsenic] which results in decreased expression of RPS6KA1 mRNA (PMID 39836092)
- sodium arsenite results in decreased expression of and affects the splicing of RPS6KA2 mRNA (PMID 25879800)
- [sodium arsenite results in increased abundance of Arsenic] which results in increased expression of RPS6KA4 mRNA (PMID 39836092)
- SB 203580 inhibits the reaction [sodium arsenite results in increased activity of RPS6KA5 protein] (PMID 12547826)
- [U 0126 co-treated with SB 203580] inhibits the reaction [sodium arsenite results in increased activity of RPS6KA5 protein] (PMID 12547826)
- U 0126 inhibits the reaction [sodium arsenite results in increased activity of RPS6KA5 protein] (PMID 12547826)
- Decitabine inhibits the reaction [sodium arsenite results in increased phosphorylation of RPS6KB1 protein] (PMID 26432159)
- dimethyl alpha-ketoglutarate inhibits the reaction [SLC1A5 protein affects the reaction [sodium arsenite results in increased phosphorylation of RPS6KB1 protein]] (PMID 33781819)
- dimethyl alpha-ketoglutarate promotes the reaction [sodium arsenite results in increased phosphorylation of RPS6KB1 protein] (PMID 33781819)
- dorsomorphin inhibits the reaction [sodium arsenite results in decreased phosphorylation of RPS6KB1 protein] (PMID 38101599)
- Sirolimus inhibits the reaction [[[sodium arsenite results in increased abundance of Arsenic] which co-treated with Benzo(a)pyrene] results in increased phosphorylation of RPS6KB1 protein] (PMID 32802178)
- Sirolimus promotes the reaction [sodium arsenite results in decreased phosphorylation of RPS6KB1 protein] (PMID 22869613)
- SLC1A5 protein affects the reaction [sodium arsenite results in increased phosphorylation of RPS6KB1 protein] (PMID 33781819)
- sodium arsenite promotes the reaction [Sirolimus results in decreased phosphorylation of RPS6KB1 protein] (PMID 22869613)
- [[sodium arsenite results in increased abundance of Arsenic] which co-treated with Benzo(a)pyrene] results in increased phosphorylation of RPS6KB1 protein (PMID 32802178)
- [sodium arsenite results in increased abundance of arsenite] which results in increased phosphorylation of RPS6KB1 protein (PMID 31781319)
- U 0126 inhibits the reaction [sodium arsenite results in increased phosphorylation of RPS6KB1 protein] (PMID 26432159)
- Wortmannin inhibits the reaction [[[sodium arsenite results in increased abundance of Arsenic] which co-treated with Benzo(a)pyrene] results in increased phosphorylation of RPS6KB1 protein] (PMID 32802178)
- WZB117 inhibits the reaction [sodium arsenite results in increased phosphorylation of RPS6KB1 protein] (PMID 38977090)
- [[sodium arsenite results in increased abundance of Arsenic] co-treated with [manganese chloride results in increased abundance of Manganese]] results in decreased expression of RPS6KC1 mRNA (PMID 39836092)
- sodium arsenite results in decreased expression of and results in increased activity of RPS8 protein (PMID 30528433)
- sodium arsenite results in decreased expression of and results in increased activity of RPS9 protein (PMID 30528433)
- sodium arsenite inhibits the reaction [RPSA protein binds to Ribonucleotides] (PMID 30528433)
- [sodium arsenite co-treated with Tretinoin] results in decreased expression of RPUSD2 protein (PMID 39571964)
- [sodium arsenite results in increased abundance of Arsenic] which results in decreased expression of RRAGD mRNA (PMID 39836092)
- [sodium arsenite results in increased abundance of Arsenic] which results in decreased expression of RRBP1 mRNA (PMID 39836092)
- [[sodium arsenite results in increased abundance of Arsenic] co-treated with [manganese chloride results in increased abundance of Manganese]] results in increased expression of RREB1 mRNA (PMID 39836092)
- [[sodium arsenite results in increased abundance of Arsenic] co-treated with [manganese chloride results in increased abundance of Manganese]] results in increased expression of RRN3 mRNA (PMID 39836092)
- [[sodium arsenite results in increased abundance of Arsenic] co-treated with [manganese chloride results in increased abundance of Manganese]] results in increased expression of RRP1 mRNA (PMID 39836092)
- [sodium arsenite results in increased abundance of Arsenic] which results in increased expression of RRP1 mRNA (PMID 39836092)
- [[sodium arsenite results in increased abundance of Arsenic] co-treated with [manganese chloride results in increased abundance of Manganese]] results in increased expression of RRP9 mRNA (PMID 39836092)
- [[sodium arsenite results in increased abundance of Arsenic] co-treated with [manganese chloride results in increased abundance of Manganese]] results in increased expression of RSL1D1 mRNA (PMID 39836092)
- [sodium arsenite results in increased abundance of Arsenic] which results in increased expression of RSL1D1 mRNA (PMID 39836092)
- [sodium arsenite results in increased abundance of Arsenic] which results in increased expression of RSL24D1 mRNA (PMID 39836092)
- [[sodium arsenite results in increased abundance of Arsenic] co-treated with [manganese chloride results in increased abundance of Manganese]] results in decreased expression of RSPO1 mRNA (PMID 39836092)
- [sodium arsenite results in increased abundance of Arsenic] which results in increased expression of RSPRY1 mRNA (PMID 39836092)
- [sodium arsenite results in increased abundance of Arsenic] which results in decreased expression of RSRP1 mRNA (PMID 39836092)
- [sodium arsenite results in increased abundance of Arsenic] which results in increased expression of RTCA mRNA (PMID 39836092)
- [[sodium arsenite results in increased abundance of Arsenic] co-treated with [manganese chloride results in increased abundance of Manganese]] results in decreased expression of RTKN2 mRNA (PMID 39836092)
- [sodium arsenite results in increased abundance of Arsenic] which results in decreased expression of RTKN2 mRNA (PMID 39836092)
- [sodium arsenite results in increased abundance of Arsenic] which results in increased expression of RTL6 mRNA (PMID 39836092)
- [[sodium arsenite results in increased abundance of Arsenic] co-treated with [manganese chloride results in increased abundance of Manganese]] results in increased expression of RTL8A mRNA (PMID 39836092)
- [sodium arsenite results in increased abundance of Arsenic] which results in increased expression of RTL8A mRNA (PMID 39836092)
- [sodium arsenite results in increased abundance of Arsenic] which results in increased expression of RTL8C mRNA (PMID 39836092)
- [sodium arsenite results in increased abundance of Arsenic] which results in increased expression of RTN1 mRNA (PMID 39836092)
- [sodium arsenite results in increased abundance of Arsenic] which results in decreased expression of RTN4 mRNA (PMID 39836092)
- [[sodium arsenite results in increased abundance of Arsenic] co-treated with [manganese chloride results in increased abundance of Manganese]] results in decreased expression of RTN4R mRNA (PMID 39836092)
- [sodium arsenite results in increased abundance of Arsenic] which results in decreased expression of RTN4R mRNA (PMID 39836092)
- [[sodium arsenite results in increased abundance of Arsenic] co-treated with [manganese chloride results in increased abundance of Manganese]] results in decreased expression of RUNX2 mRNA (PMID 39836092)
- [sodium arsenite results in increased abundance of Arsenic] which results in decreased expression of RUNX2 mRNA (PMID 39836092)
- sodium arsenite results in decreased expression of and affects the splicing of RUSF1 mRNA (PMID 25879800)
- [sodium arsenite results in increased abundance of Arsenic] which results in increased expression of RWDD1 mRNA (PMID 39836092)
- [sodium arsenite results in increased abundance of Arsenic] which results in decreased expression of RWDD2B mRNA (PMID 39836092)
- [[sodium arsenite results in increased abundance of Arsenic] co-treated with [manganese chloride results in increased abundance of Manganese]] results in increased expression of RXYLT1 mRNA (PMID 39836092)
- [sodium arsenite results in increased abundance of Arsenic] which results in increased expression of RXYLT1 mRNA (PMID 39836092)
- oxymatrine promotes the reaction [sodium arsenite results in increased expression of RYR1 mRNA] (PMID 33241020)
- sodium arsenite results in increased expression of and affects the splicing of RYR2 mRNA (PMID 25879800)
- [[sodium arsenite results in increased abundance of Arsenic] co-treated with [manganese chloride results in increased abundance of Manganese]] results in decreased expression of S100A10 mRNA (PMID 39836092)
- [sodium arsenite results in increased abundance of Arsenic] which results in decreased expression of S100A10 mRNA (PMID 39836092)
- [sodium arsenite co-treated with Tretinoin] results in increased expression of S100A11 protein (PMID 39571964)
- [sodium arsenite results in increased abundance of Arsenic] which results in increased expression of S100A11 mRNA (PMID 39836092)
- [[sodium arsenite results in increased abundance of Arsenic] co-treated with [manganese chloride results in increased abundance of Manganese]] results in decreased expression of S100A16 mRNA (PMID 39836092)
- [sodium arsenite results in increased abundance of Arsenic] which results in decreased expression of S100A16 mRNA (PMID 39836092)
- [2,2',4,4'-tetrabromodiphenyl ether co-treated with [sodium arsenite results in increased abundance of Arsenic]] results in increased expression of S100A4 mRNA (PMID 39922519)
- [[sodium arsenite results in increased abundance of Arsenic] co-treated with [manganese chloride results in increased abundance of Manganese]] results in increased expression of S1PR1 mRNA (PMID 39836092)
- [sodium arsenite results in increased abundance of Arsenic] which results in increased expression of S1PR1 mRNA (PMID 39836092)
- [sodium arsenite results in increased abundance of Arsenic] which results in decreased expression of SACS mRNA (PMID 39836092)
- sodium arsenite results in decreased expression of and affects the splicing of SAGE1 mRNA (PMID 25879800)
- [[sodium arsenite results in increased abundance of Arsenic] co-treated with [manganese chloride results in increased abundance of Manganese]] results in increased expression of SAMD11 mRNA (PMID 39836092)
- [[sodium arsenite results in increased abundance of Arsenic] co-treated with [manganese chloride results in increased abundance of Manganese]] results in decreased expression of SAMD12 mRNA (PMID 39836092)
- [sodium arsenite results in increased abundance of Arsenic] which results in decreased expression of SAMD12 mRNA (PMID 39836092)
- [sodium arsenite results in increased abundance of Arsenic] which results in decreased expression of SAMHD1 mRNA (PMID 39836092)
- [[sodium arsenite results in increased abundance of Arsenic] co-treated with [manganese chloride results in increased abundance of Manganese]] results in increased expression of SAMM50 mRNA (PMID 39836092)
- [sodium arsenite results in increased abundance of Arsenic] which results in increased expression of SAMM50 mRNA (PMID 39836092)
- [[sodium arsenite results in increased abundance of Arsenic] co-treated with [manganese chloride results in increased abundance of Manganese]] results in decreased expression of SANBR mRNA (PMID 39836092)
- [sodium arsenite results in increased abundance of Arsenic] which results in increased expression of SAP130 mRNA (PMID 39836092)
- [sodium arsenite co-treated with Tretinoin] results in increased expression of SAR1A protein (PMID 39571964)
- [sodium arsenite results in increased abundance of Arsenic] which results in increased expression of SARAF mRNA (PMID 39836092)
- [[sodium arsenite results in increased abundance of Arsenic] co-treated with [manganese chloride results in increased abundance of Manganese]] results in increased expression of SART1 mRNA (PMID 39836092)
- [sodium arsenite results in increased abundance of Arsenic] which results in increased expression of SART3 mRNA (PMID 39836092)
- sodium arsenite results in decreased expression of and affects the splicing of SASH1 mRNA (PMID 25879800)
- [[sodium arsenite results in increased abundance of Arsenic] co-treated with [manganese chloride results in increased abundance of Manganese]] results in increased expression of SASH1 mRNA (PMID 39836092)
- [[sodium arsenite results in increased abundance of Arsenic] co-treated with [manganese chloride results in increased abundance of Manganese]] results in increased expression of SAT1 mRNA (PMID 39836092)
- [sodium arsenite results in increased abundance of Arsenic] which results in increased expression of SAT1 mRNA (PMID 39836092)
- SATB2 protein results in increased susceptibility to sodium arsenite (PMID 29603397)
- [sodium arsenite results in increased abundance of Arsenic] which results in decreased expression of SAV1 mRNA (PMID 39836092)
- [[sodium arsenite results in increased abundance of Arsenic] co-treated with [manganese chloride results in increased abundance of Manganese]] results in increased expression of SBDS mRNA (PMID 39836092)
- [sodium arsenite results in increased abundance of Arsenic] which results in increased expression of SBDS mRNA (PMID 39836092)
- [sodium arsenite results in increased abundance of Arsenic] which results in increased expression of SBF1 mRNA (PMID 39836092)
- [sodium arsenite results in increased abundance of Arsenic] which results in decreased expression of SBF2 mRNA (PMID 39836092)
- [[sodium arsenite results in increased abundance of Arsenic] co-treated with [manganese chloride results in increased abundance of Manganese]] results in decreased expression of SC5D mRNA (PMID 39836092)
- [[sodium arsenite results in increased abundance of Arsenic] co-treated with [manganese chloride results in increased abundance of Manganese]] results in increased expression of SCAF11 mRNA (PMID 39836092)
